The M3-muscarinic receptor expressed in Beta-islets of the pancreas is involved in the augmentation of insulin release in response to increasing concentrations of glucose
Employing novel animal models in the design of clinically efficacious GPCR ligands. Sophie J Bradley, et al. Curr Opin Cell Biol. 2014 Apr;27(100):117-125. PMC3989050, F3

The M3-muscarinic receptor expressed in β-islets of the pancreas is involved in the augmentation of insulin release in response to increasing concentrations of glucose. This response appears to be mediated by two signalling pathways. The first is M3-receptor mediated signalling to Gq/11-protein and calcium mobilisation, driving the early phase of insulin release. The second sustained phase of insulin release phase is dependent on receptor phosphorylation/arrestin mediated activation of the atypical PKC, PKD1. Since type II diabetes is characterised by a deficiency in the early phase of insulin release, it would seem that a compound that targeted the M3-muscarinic receptor in a manner that preferentially drove signalling through the Gq/11-protein pathway would provide greatest clinical efficacy.

Possible Homo sapiens genes, matched automatically to the figure's text: PKD1, GNA15, GNAQ, GNA14, SAG, GNA11
